PCP degradation pathway from S
How Enzyme Promiscuity and Horizontal Gene Transfer Contribute to Metabolic Innovation. Margaret E. Glasner, et al. FEBS J. ;287(7):1323-1342. PMC7245361, F5

The PCP degradation pathway from S. chlorophenolicum and γ-HCH degradation pathway from S. japonicum UT26 converge at β-ketoadipate [, ]. PCP and γ-HCH are metabolized to β-ketoadipate (cyan box), a common intermediate in aromatic compound degradation. PCP degradation pathway enzymes are shown in blue, and γ-HCH degradation enzymes are shown in maroon. PcpA and LinE (orange) share 52% identity; PcpE and LinF (pink) share 91% identity [].
